An enzyme

## Reaction
  (+)-copalyl diphosphate + H2O = nezukol + diphosphate

## Reactions in KEGG
  Copalyl diphosphate + H2O <=> Nezukol + Diphosphate (R11848)

## Substrates
  (+)-copalyl diphosphate; H2O

## Products
  nezukol; diphosphate

## Pathways
  Diterpenoid biosynthesis (map00904)
  Biosynthesis of secondary metabolites (map01110)

The enzyme described above: nezukol synthase
EC 4.2.3.183
Class: Lyases > Carbon-oxygen lyases > Acting on phosphates
Systematic name: (+)-copalyl-diphosphate diphosphate-lyase (cyclizing, nezukol-forming)
Also called: TPS2

## Comment
  Isolated from the plant Isodon rubescens.

## Orthologs
  nezukol synthase (TPS2, K22945)

## History
  EC 4.2.3.183 created 2017

## References
  Pelot KA et al. Biosynthesis of the oxygenated diterpene nezukol in the medicinal plant Isodon rubescens is catalyzed by a pair of diterpene synthases. PLoS One 12:e0176507 (2017) PMID:28445526
